MNXR203153: reaction in the MetaNetX namespace

Reaction: 2 reduced [NADPH--hemoprotein reductase] + tirucalla-7,24-dien-3beta-ol + 2 O2 = 2 oxidized [NADPH--hemoprotein reductase] + dihydroniloticin + 2 H2O
Not balanced or not checked.
Compounds:
- reduced [NADPH--hemoprotein reductase] (MNXM1090405; rheaG:11964)
- tirucalla-7,24-dien-3beta-ol (MNXM5954; chebi:63468), C30H50O, charge 0, SMILES CC(C)=CCC[C@H](C)[C@@H]1CC[C@]2(C)C3=CC[C@H]4C(C)(C)[C@@H](O)CC[C@]4(C)[C@H]3CC[C@@]12C
- O2 (MNXM735438; chebi:15379), O2, charge 0, SMILES O=O
- oxidized [NADPH--hemoprotein reductase] (MNXM1090406; rheaG:11965)
- dihydroniloticin (MNXM1411682; chebi:231450), C30H50O3, charge 0, SMILES C[C@@H](C[C@@H](O)[C@@H]1OC1(C)C)[C@@H]1CC[C@]2(C)C3=CC[C@H]4C(C)(C)[C@@H](O)CC[C@]4(C)[C@H]3CC[C@@]12C
- H2O (WATER; mnx:WATER), H2O, charge 0, SMILES [H]O[H]

The same reaction in each source database:
- Rhea 80279: tirucalla-7,24-dien-3beta-ol + 2 reduced [NADPH--hemoprotein reductase] + 2 O2 = dihydroniloticin + 2 oxidized [NADPH--hemoprotein reductase] + 2 H2O + 2 H(+)
